ADGRE1 (Homo sapiens): relations recorded in Comparative Toxicogenomics Database
Gene-to-gene relations here were derived automatically, often by joining two papers through a shared chemical. They need not mean that one gene acts on the other.

ADGRE1 has its expression controlled by HMOX1 [PMID 23390531].
ADGRE1 is affected by Aflatoxin B2 alpha [PMID 30157460]; N(alpha)-methyl-L-tryptophan [PMID 31054353]; N-Nitrosopyrrolidine [PMID 32234424]; aflatoxin B1 [PMID 20106945, 32234424]; all-trans-retinoic acid [PMID 15498508, 33167477]; benzo[a]pyrene [PMID 22228805, 27901495, 32234424]; butanal [PMID 26079696]; cadmium atom [PMID 24376830]; cisplatin [PMID 27392435, 27594783]; erlotinib hydrochloride [PMID 27738319]; ozone [PMID 35430440]; propanal [PMID 26079696]; tamibarotene [PMID 15498508]; temozolomide [PMID 31758290]; valproic acid [PMID 29154799].